Compound: 1-Phenylpropyl acetate
KEGG compound C17666

Properties
Formula: C11H14O2
Exact mass: 178.0994
Mol weight: 178.2277

Cross-references
CAS: 2114-29-6
PubChem: 96024009
ChEBI: 81260
NIKKAJI: J155.075F
